IGHA1 (immunoglobulin heavy constant alpha 1)
Signalling relations curated in SPIKE. Organism: Homo sapiens.

Interacts with: CDH1 (Y2H) [PMID 17145710]; SGK1 (Y2H) [PMID 17145710]; CDK2AP1 (Y2H) [PMID 17145710, 17353931]; APC (Y2H) [PMID 17145710]; CDK5RAP3 (Y2H) [PMID 17145710, 17353931]; FCAR (Y2H) [PMID 17145710]; CAV1 (Y2H) [PMID 17145710]